Nucleotides PyrimidineMetabolism in Plasmodium falciparum
Subsystem of Plata2010_P_falciparum_iTH366 (BioModels MODEL1007060000), a genome-scale metabolic model of Plasmodium falciparum. It holds 35 reactions and 29 genes.

reaction | equation | compartment | EC | gene rule | PMID
glycine_hydroxymethyltransferase | L Serine + 5 6 7 8 Tetrahydrofolate <=> Glycine_C2H5NO2 + H2O_H2O + 5 10 Methylenetetrahydrofolate | cytosol | 2.1.2.1 | (PF14_0534) or (PFL1720w) | -
bis(5'-nucleosyl)-tetraphosphatase_(asymmetrical) | P1 P4 Bis 5 adenosyl tetraphosphate + H2O_H2O => AMP_C10H12N5O7P + ATP_C10H12N5O13P3 + 2 H_H | cytosol | 3.6.1.17 | PFE1035c | -
nucleoside-diphosphate_kinase | ATP_C10H12N5O13P3 + UDP_C9H11N2O12P2 <=> ADP_C10H12N5O10P2 + UTP_C9H11N2O15P3 | cytosol | 2.7.4.6 | (PF13_0349) or (PFF0275c) | -
nucleoside-diphosphate_kinase | ATP_C10H12N5O13P3 + CDP_C9H12N3O11P2 <=> ADP_C10H12N5O10P2 + CTP_C9H12N3O14P3 | cytosol | 2.7.4.6 | (PF13_0349) or (PFF0275c) | -
nucleoside-diphosphate_kinase | ATP_C10H12N5O13P3 + dTDP_C10H13N2O11P2 <=> ADP_C10H12N5O10P2 + dTTP_C10H13N2O14P3 | cytosol | 2.7.4.6 | (PF13_0349) or (PFF0275c) | -
nucleoside-diphosphate_kinase | ATP_C10H12N5O13P3 + dGDP_C10H12N5O10P2 <=> ADP_C10H12N5O10P2 + dGTP_C10H12N5O13P3 | cytosol | 2.7.4.6 | (PF13_0349) or (PFF0275c) | -
nucleoside-diphosphate_kinase | ATP_C10H12N5O13P3 + dUDP_C9H11N2O11P2 <=> ADP_C10H12N5O10P2 + dUTP_C9H11N2O14P3 | cytosol | 2.7.4.6 | (PF13_0349) or (PFF0275c) | -
nucleoside-diphosphate_kinase | ATP_C10H12N5O13P3 + dCDP_C9H12N3O10P2 <=> ADP_C10H12N5O10P2 + dCTP_C9H12N3O13P3 | cytosol | 2.7.4.6 | (PF13_0349) or (PFF0275c) | -
nucleoside-diphosphate_kinase | ATP_C10H12N5O13P3 + dADP_C10H12N5O9P2 <=> ADP_C10H12N5O10P2 + dATP_C10H12N5O12P3 | cytosol | 2.7.4.6 | (PF13_0349) or (PFF0275c) | -
ribonucleoside-diphosphate_reductase | ADP_C10H12N5O10P2 + Reduced thioredoxin => dADP_C10H12N5O9P2 + H2O_H2O + Oxidized thioredoxin | cytosol | 1.17.4.1 | (PF10_0154) or (PF14_0053) or (PF14_0352) | -
CTP_synthase | ATP_C10H12N5O13P3 + L Glutamine + H2O_H2O + UTP_C9H11N2O15P3 => ADP_C10H12N5O10P2 + CTP_C9H12N3O14P3 + L Glutamate + 2 H_H + Phosphate_HO4P | cytosol | 6.3.4.2 | PF14_0100 | -
nucleoside-diphosphate_kinase | ATP_C10H12N5O13P3 + GDP_C10H12N5O11P2 <=> ADP_C10H12N5O10P2 + GTP_C10H12N5O14P3 | cytosol | 2.7.4.6 | (PF13_0349) or (PFF0275c) | -
cytidylate_kinase | ATP_C10H12N5O13P3 + CMP_C9H12N3O8P <=> ADP_C10H12N5O10P2 + CDP_C9H12N3O11P2 | cytosol | 2.7.4.14 | PFA0555c | -
cytidylate_kinase | ATP_C10H12N5O13P3 + dCMP_C9H12N3O7P <=> ADP_C10H12N5O10P2 + dCDP_C9H12N3O10P2 | cytosol | 2.7.4.14 | PFA0555c | -
dTMP_kinase | ATP_C10H12N5O13P3 + dTMP_C10H13N2O8P <=> ADP_C10H12N5O10P2 + dTDP_C10H13N2O11P2 | cytosol | 2.7.4.9 | PFL2465c | -
dTMP_kinase | ATP_C10H12N5O13P3 + dUMP_C9H11N2O8P <=> ADP_C10H12N5O10P2 + dUDP_C9H11N2O11P2 | cytosol | 2.7.4.9 | PFL2465c | -
cytidylate_kinase | ATP_C10H12N5O13P3 + UMP_C9H11N2O9P <=> ADP_C10H12N5O10P2 + UDP_C9H11N2O12P2 | cytosol | 2.7.4.14 | PFA0555c | -
ribonucleoside-diphosphate_reductase | Reduced thioredoxin + UDP_C9H11N2O12P2 => dUDP_C9H11N2O11P2 + H2O_H2O + Oxidized thioredoxin | cytosol | 1.17.4.1 | (PF10_0154) or (PF14_0053) or (PF14_0352) | -
dCTP_deaminase | dCTP_C9H12N3O13P3 + H_H + H2O_H2O => dUTP_C9H11N2O14P3 + Ammonium_H4N | cytosol | 3.5.4.13 | PF13_0259 | -
dUTP_diphosphatase | dUTP_C9H11N2O14P3 + H2O_H2O => dUMP_C9H11N2O8P + H_H + Diphosphate_HO7P2 | cytosol | 3.6.1.23 | PF11_0282 | -
thymidylate_synthase | dUMP_C9H11N2O8P + 5 10 Methylenetetrahydrofolate => 7 8 Dihydrofolate + dTMP_C10H13N2O8P | cytosol | 2.1.1.45 | PFD0830w | -
dihydroorotase | S Dihydroorotate + H2O_H2O <=> N Carbamoyl L aspartate + H_H | cytosol | 3.5.2.3 | PF14_0697 | -
Orotidine-5'-phosphate_decarboxylase | H_H + Orotidine 5 phosphate => CO2_CO2 + UMP_C9H11N2O9P | cytosol | 4.1.1.23 | PF10_0225 | -
carbonate_dehydratase | CO2_CO2 + H2O_H2O <=> H_H + Bicarbonate_CHO3 | cytosol | 4.2.1.1 | PF11_0410 | -
thioredoxin-disulfide_reductase | H_H + Nicotinamide adenine dinucleotide phosphate reduced + Oxidized thioredoxin => NADP+ + Reduced thioredoxin | cytosol | 1.8.1.9 | PFI1170c | -
ribonucleoside-diphosphate_reductase | GDP_C10H12N5O11P2 + Reduced thioredoxin => dGDP_C10H12N5O10P2 + H2O_H2O + Oxidized thioredoxin | cytosol | 1.17.4.1 | (PF10_0154) or (PF14_0053) or (PF14_0352) | -
bis(5'-nucleosyl)-tetraphosphatase_(asymmetrical) | P1 P4 Bis 5 guanosyl tetraphosphate + H2O_H2O => GMP_C10H12N5O8P + GTP_C10H12N5O14P3 + 2 H_H | cytosol | 3.6.1.17 | PFE1035c | -
bis(5'-nucleosyl)-tetraphosphatase_(asymmetrical) | P1,P4-Bis(5'-uridyl) tetraphosphate + H2O_H2O => UMP_C9H11N2O9P + UTP_C9H11N2O15P3 + 2 H_H | cytosol | 3.6.1.17 | PFE1035c | -
Carbamoyl-phosphate synthase (glutamine-hydrolysing) | 2 ATP_C10H12N5O13P3 + L Glutamine + H2O_H2O + Bicarbonate_CHO3 => 2 ADP_C10H12N5O10P2 + Carbamoyl phosphate + L Glutamate + 2 H_H + Phosphate_HO4P | cytosol | 6.3.5.5 | PF13_0044 | -
aspartate_carbamoyltransferase | L Aspartate + Carbamoyl phosphate => N Carbamoyl L aspartate + H_H + Phosphate_HO4P | cytosol | 2.1.3.2 | MAL13P1_221 | -
Deoxyuridine phosphorylase | Deoxyuridine_C9H12N2O5 + Phosphate_HO4P <=> 2 Deoxy D ribose 1 phosphate + Uracil_C4H4N2O2 | cytosol | 2.4.2.1, 2.4.2.2, 2.4.2.3 | PFE0660c | -
pseudouridylate_synthase | alpha D Ribose 5 phosphate + Uracil_C4H4N2O2 <=> H2O_H2O + Pseudouridine 5 phosphate | cytosol | 4.2.1.70 | (PF10_0175) or (PFB0890c) or (PFE1080w) or (PFI0420c) or (PFI0685w) or (PFL1350w) | -
ribonucleoside-diphosphate_reductase | CDP_C9H12N3O11P2 + Reduced thioredoxin => dCDP_C9H12N3O10P2 + H2O_H2O + Oxidized thioredoxin | cytosol | 1.17.4.1 | (PF10_0154) or (PF14_0053) or (PF14_0352) | -
orotate_phosphoribosyltransferase | Orotidine 5 phosphate + Diphosphate_HO7P2 <=> Orotate_C5H3N2O4 + 5 Phospho alpha D ribose 1 diphosphate | cytosol | 2.4.2.10 | PFE0630c | -
dihydroorotate_oxidase | S Dihydroorotate + Ubiquinone 8 => Orotate_C5H3N2O4 + Ubiquinol 8 | mitochondria | 1.3.3.1 | PFF0160c | -